Transcription factor: NONO (non-POU domain containing octamer binding)
Organism: Homo sapiens
Source: CollecTRI
Content: signed transcription factor to target gene interactions collected from curated and text-mined resources

Activated targets (4):
- POU5F1 (POU class 5 homeobox 1): ExTRI, NTNU curated; PMID 23212346
- COL2A1 (collagen type II alpha 1 chain): ExTRI, GEREDB; PMID 18677406
- BIRC5 (baculoviral IAP repeat containing 5): ExTRI, NTNU curated; PMID 22842455
- RHO (rhodopsin): ExTRI, NTNU curated; PMID 24301678

Repressed targets (1):
- PGR (progesterone receptor): GEREDB; PMID 19423654

Targets with no sign in the literature, counted as activated by default (16):
- AR (androgen receptor): ExTRI; PMID 17452459
- BANF1 (barrier to autointegration nuclear assembly factor 1): ExTRI; PMID 19759913
- CYP17A1 (cytochrome P450 family 17 subfamily A member 1): ExTRI; PMID 12530662
- GJA1 (gap junction protein alpha 1): ExTRI; PMID 19423654, 21642354
- HTT (huntingtin): ExTRI; PMID 19759913
- IL27 (interleukin 27): ExTRI; PMID 16979593
- KLK3 (kallikrein related peptidase 3): ExTRI; PMID 12672026
- MIA (MIA SH3 domain containing): TRRUST; PMID 23672612, 24349210
- NONO (non-POU domain containing octamer binding): ExTRI; PMID 24349210
- NOS3 (nitric oxide synthase 3): ExTRI; PMID 18614799
- OCLN (occludin): ExTRI; PMID 23640037
- PRL (prolactin): ExTRI; PMID 21507896
- PSIP1 (PC4 and SRSF1 interacting protein 1): ExTRI; PMID 19759913
- RBP4 (retinol binding protein 4): ExTRI; PMID 19389484
- SNCA (synuclein alpha): ExTRI; PMID 15790595
- TOP2B (DNA topoisomerase II beta): ExTRI; PMID 20554522
